Pathway: UDP-N-acetyl-alpha-D-glucosamine biosynthesis
Organism: Paraburkholderia xenovorans (strain LB400)

Class: Nucleotide-sugar biosynthesis

Sub-pathway: N-acetyl-alpha-D-glucosamine 1-phosphate from alpha-D-glucosamine 6-phosphate (route II)
Step 2 of 2: Bifunctional protein GlmU, gene glmU (Bxeno_A4186), UniProt Q13T65, EC 2.7.7.23, 2.3.1.157
  alpha-D-glucosamine 1-phosphate + acetyl-CoA = N-acetyl-alpha-D-glucosamine 1-phosphate + CoA + H(+) [RHEA:13725]
  N-acetyl-alpha-D-glucosamine 1-phosphate + UTP + H(+) = UDP-N-acetyl-alpha-D-glucosamine + diphosphate [RHEA:13509]
  Cofactors: Mg(2+)
  Location: Cytoplasm
  Function: Catalyzes the last two sequential reactions in the de novo biosynthetic pathway for UDP-N-acetylglucosamine (UDP-GlcNAc). The C-terminal domain catalyzes the transfer of acetyl group from acetyl coenzyme A to glucosamine-1-phosphate (GlcN-1-P) to produce N-acetylglucosamine-1-phosphate (GlcNAc-1-P), which is converted into UDP-GlcNAc by the transfer of uridine 5-monophosphate (from uridine 5-triphosphate), a reaction catalyzed by the N-terminal domain.
  Evidence for the pathway: by sequence model

Sub-pathway: UDP-N-acetyl-alpha-D-glucosamine from N-acetyl-alpha-D-glucosamine 1-phosphate
Step 1 of 1: Bifunctional protein GlmU, gene glmU (Bxeno_A4186), UniProt Q13T65, EC 2.7.7.23, 2.3.1.157
  alpha-D-glucosamine 1-phosphate + acetyl-CoA = N-acetyl-alpha-D-glucosamine 1-phosphate + CoA + H(+) [RHEA:13725]
  N-acetyl-alpha-D-glucosamine 1-phosphate + UTP + H(+) = UDP-N-acetyl-alpha-D-glucosamine + diphosphate [RHEA:13509]
  Cofactors: Mg(2+)
  Location: Cytoplasm
  Evidence for the pathway: by sequence model
